GLY-tRNAs (cpd27116) in ModelSEED biochemistry

formula C28H35N11O21P3R, charge -2; SMILES *OP(=O)(O)OC[C@H]1O[C@@H](n2ccc(N)nc2=O)[C@H](O)[C@@H]1OP(=O)([O-])OC[C@H]1O[C@@H](n2ccc(N)nc2=O)[C@H](O)[C@@H]1OP(=O)([O-])OC[C@H]1O[C@@H](n2cnc3c(N)ncnc32)[C@H](O)[C@@H]1O

Synonyms: a tRNAGly

MetaCyc GLY-tRNAs

Formed in:
- GlcNAc-(1->4)-MurNAc(oyl-L-Ala-gamma-D-iGln-L-Lys-D-Ala-D-Ala)-diphosphoundecaprenol + Charged-GLY-tRNAs <=> GlcNAc-(1->4)-MurNAc(oyl-L-Ala-gamma-D-iGln-L-Lys-(Gly)-D-Ala-D-Ala)-diphosphoundecaprenol + GLY-tRNAs (rxn21614, EC 2.3.2.16)
- GlcNAc-(1->4)-MurNAc(oyl-L-Ala-gamma-D-iGln-L-Lys-(Gly)-D-Ala-D-Ala)-diphosphoundecaprenol + 2 Charged-GLY-tRNAs <=> GlcNAc-(1->4)-MurNAc(oyl-L-Ala-gamma-D-iGln-L-Lys-(Gly)3-D-Ala-D-Ala)-diphosphoundecaprenol + 2 GLY-tRNAs (rxn21615, EC 2.3.2.17)
- GlcNAc-(1->4)-MurNAc(oyl-L-Ala-gamma-D-iGln-L-Lys-(Gly)3-D-Ala-D-Ala)-diphosphoundecaprenol + 2 Charged-GLY-tRNAs <=> GlcNAc-(1->4)-MurNAc(oyl-L-Ala-gamma-D-Glu-L-Lys-(Gly)5-D-Ala-D-Ala)-diphosphoundecaprenol + 2 GLY-tRNAs (rxn21616, EC 2.3.2.18)
- H+ + [1-(2-amino-4-methylpentanamido)ethenyl]phosphonate + Charged-GLY-tRNAs <=> desmethyl dehydrophos + GLY-tRNAs (rxn22314, EC 2.3.2.-)
- H+ + Charged-GLY-tRNAs + 1-[(2S)-2-amino-4-methylpentanamido]ethenyl(methoxy)phosphinate <=> A53868 + GLY-tRNAs (rxn60440)
Consumed in:
- ATP + Glycine + GLY-tRNAs <=> PPi + AMP + H+ + Charged-GLY-tRNAs (rxn19854, EC 6.1.1.14)
- ATP + Glycine + GLY-tRNAs <=> PPi + AMP (rxn46689, EC 6.1.1.14)